Pathway: menaquinone biosynthesis
Organism: Staphylococcus aureus (strain Mu50 / ATCC 700699)

Class: Quinol/quinone metabolism

Member: 1,4-dihydroxy-2-naphthoyl-CoA synthase, gene menB (SAV1045), UniProt Q99V48, EC 4.1.3.36
  2-succinylbenzoyl-CoA + H(+) = 1,4-dihydroxy-2-naphthoyl-CoA + H2O [RHEA:26562]
  Cofactors: hydrogencarbonate
  Evidence for the pathway: by sequence model
Member: 2-succinyl-5-enolpyruvyl-6-hydroxy-3-cyclohexene-1-carboxylate synthase, gene menD (SAV1043), UniProt Q99V50, EC 2.2.1.9
  isochorismate + 2-oxoglutarate + H(+) = 5-enolpyruvoyl-6-hydroxy-2-succinyl-cyclohex-3-ene-1-carboxylate + CO2 [RHEA:25593]
  Cofactors: Mg(2+), Mn(2+), thiamine diphosphate
  Function: Catalyzes the thiamine diphosphate-dependent decarboxylation of 2-oxoglutarate and the subsequent addition of the resulting succinic semialdehyde-thiamine pyrophosphate anion to isochorismate to yield 2-succinyl-5-enolpyruvyl-6-hydroxy-3-cyclohexene-1-carboxylate (SEPHCHC).
  Evidence for the pathway: by sequence model
Member: 2-succinylbenzoate--CoA ligase, gene menE (SAV1797), UniProt P63525, EC 6.2.1.26
  2-succinylbenzoate + ATP + CoA = 2-succinylbenzoyl-CoA + AMP + diphosphate [RHEA:17009]
  Function: Converts 2-succinylbenzoate (OSB) to 2-succinylbenzoyl-CoA (OSB-CoA).
  Evidence for the pathway: by sequence model

Sub-pathway: menaquinol from 1,4-dihydroxy-2-naphthoate
Step 2 of 2: Demethylmenaquinone methyltransferase, gene menG (SAV1471), UniProt P67061, EC 2.1.1.163
  a 2-demethylmenaquinol + S-adenosyl-L-methionine = a menaquinol + S-adenosyl-L-homocysteine + H(+) [RHEA:42640]
  Evidence for the pathway: by sequence model
